Protein complexes predicted from mass spectrometry experiments, hu.MAP 3.0, confidence level 1 of 6 (1 is the highest)
Organism: Homo sapiens

Complex 03440.1: MYO9A, DQX1
Complex 03441.1: ZBTB7B, NF1, SOX18, PWWP2B, P4HA3, KIF21A, AGAP1
Complex 03442.1: ATP9B, TSPAN8, MGAT2, SLC25A52, SNX19, NSUN5, SLC30A3
Complex 03443.1: KIR2DS3, SLC9A9
Complex 03444.1: MAP3K13, KLHL20
Complex 03445.1: S100PBP, PCED1B, PCED1A
Complex 03446.1: MYH7B, ATP2C2, C5orf24, CHFR
Complex 03447.1: TXN, TOR1AIP1, CHCHD4, CAMTA1
Complex 03448.1: CES2, IMPDH2, ANKRD9
Complex 03449.1: SSBP1, CLEC4C, BRF1, RCE1
Complex 03450.1: FAM170A, CSNK1A1L, ZNF358
Complex 03451.1: KCNJ12, KCNMB3
Complex 03452.1: TRA2B, TRA2A
Complex 03453.1: CAMKV, JCAD
Complex 03454.1: CCDC9B, C19orf47, THOC1
Complex 03455.1: MT1A, MT1F
Complex 03456.1: TNNC2, CNPPD1
Complex 03457.1: SFPQ, EWSR1, NONO
Complex 03458.1: Q8IV35, L3MBTL1
Complex 03459.1: PPP1R11, CNST
Complex 03460.1: TOM1, LIMCH1
Complex 03461.1: MICAL2, ARHGAP29, JPH3, GCC1, JPH4, MYO10
Complex 03462.1: GPM6B, FZD2, ADGRG5, TSPAN10
Complex 03463.1: HMGN1, H4C7
Complex 03464.1: BLK, EPB41L4A
Complex 03465.1: PCBP2, SETMAR
Complex 03466.1: PROSER2, SLC25A43
Complex 03467.1: TRIM24, ZNF776, TRIM33
Complex 03468.1: GCLC, GCLM
Complex 03469.1: DMXL2, ROGDI, DMXL1, WDR7
Complex 03470.1: PRRT4, CEACAM8, ZPLD1
Complex 03471.1: GPAT2, MAEL
Complex 03472.1: PLSCR1, CLCC1
Complex 03473.1: SLC22A6, SLC38A7
Complex 03474.1: LRRC55, SLC38A12
Complex 03475.1: RFTN2, POMT2
Complex 03476.1: SMAD7, CHIT1
Complex 03477.1: GMNN, CDK2, RBL1, CDK3, RBL2, E2F5, E2F4
Complex 03478.1: GNA15, WDCP
Complex 03479.1: UBE2D1, THRSP, MID1IP1
